Reactions with no subsystem in Escherichia coli O139:H28 str. E24377A
Subsystem of iEcE24377_1341, a genome-scale metabolic model of Escherichia coli O139:H28 str. E24377A. It holds 15 reactions and 15 genes.

reaction | equation | compartment | EC | gene rule | PMID
HEPK2: LPS heptose kinase II (LPS core synthesis) | ATP + Heptosyl-phospho-heptosyl-heptosyl-kdo2-lipidA → ADP + H+ + Phospho-heptosyl-phospho-heptosyl-heptosyl-kdo2-lipidA | cytosol | - | rfaY | -
GLCTR2: Glucosyltransferase II (LPS core synthesis) | Galactosyl-glucosyl-inner core oligosaccharide lipid A + UDPglucose → Glucosyl-galactosyl-glucosyl-inner core oligosaccharide lipid A + H+ + UDP | cytosol | - | rfaI | -
GLCTR3: Glucosyltransferase III (LPS core synthesis) | Glucosyl-galactosyl-glucosyl-inner core oligosaccharide lipid A + UDPglucose → Glucosyl-glucosyl-galactosyl-glucosyl-inner core oligosaccharide lipid A + H+ + UDP | cytosol | - | waaW | -
3HBCOAHL: 3-hydroxyisobutyryl-CoA hydrolase | (S)-3-Hydroxyisobutyryl-CoA + H2O → 3-Hydroxy-2-methylpropanoate + CoA + H+ | cytosol | 3.1.2.4 | EcE24377A_4769 | -
FFSD: Beta-fructofuranosidase | H2O + Sucrose 6-phosphate → D-Fructose + D-Glucose 6-phosphate | cytosol | 3.2.1.26 | EcE24377A_2649 or rafD | -
BHBtpp: Transport of (r)-3-hydroxybutanoate [extraorganism-cytosol](passive) | (R)-3-Hydroxybutanoate [periplasm] + H+ [periplasm] → (R)-3-Hydroxybutanoate [cytosol] + H+ [cytosol] | several | - | EcE24377A_1666 | -
URFGTT | 2-Octaprenyl-6-methoxy-1,4-benzoquinone + S-Adenosyl-L-methionine → 2-Octaprenyl-3-methyl-6-methoxy-1,4-benzoquinone + S-Adenosyl-L-homocysteine + H+ | cytosol | 2.1.1.163, 2.1.1.201 | ubiE | -
RAFH: Raffinose hydrolyzing enzyme | H2O + Raffinose C18H32O16 → D-Fructose + Melibiose | cytosol | 3.2.1.26 | EcE24377A_2649 or rafD | -
OCOAT1: 3-oxoacid CoA-transferase (Succinyl-CoA: acetoacetate) | Acetoacetate + Succinyl-CoA → Acetoacetyl-CoA + Succinate | cytosol | 2.8.3.5 | pcaI or EcE24377A_1669 | -
UAG4Ei: UDP-N-acetylglucosamine 4-epimerase | UDP-N-acetyl-D-glucosamine → UDP-N-acetyl-D-galactosamine | cytosol | 5.1.3.7, 5.1.3.2 | vipB | -
DMALRED: (S)-Malate:(acceptor) oxidoreductase | FAD + L-Malate → FADH2 + Oxaloacetate | cytosol | 1.1.5.4 | mqo | -
AMMQT8_2: S-adenosylmethione:2-demethylmenaquinone methyltransferase | 2-Demethylmenaquinone 8 + S-Adenosyl-L-methionine → S-Adenosyl-L-homocysteine + H+ + Menaquinone 8 | cytosol | - | ubiE | -
PPOR: Phenylpyruvate:oxygen oxidoreductase (hydroxylating,decarboxylating) | O2 + Phenylpyruvate → 2-Hydroxyphenylacetate + CO2 | cytosol | 1.13.11.27 | EcE24377A_4771 | -
ALR3: Aldose reductase (acetol) | Acetol cytosol + H+ + NADPH → (S)-Propane-1,2-diol + NADP+ | cytosol | - | pduQ | -
CELLBpts_1: Cellobiose transport via PEP:Pyr PTS | Cellobiose [extracellular space] + Phosphoenolpyruvate [cytosol] → 6-Phospho-beta-D-glucosyl-(1,4)-D-glucose [cytosol] + Pyruvate [periplasm] | several | - | EcE24377A_1739 | -

Genes: rfaY, rfaI, EcE24377A_4769, EcE24377A_2649, rafD, waaW, EcE24377A_1666, ubiE, pcaI, EcE24377A_1669, vipB, mqo, EcE24377A_4771, pduQ, EcE24377A_1739